Quercetin and Nf-kB / AP-1 induced apoptosis
Organism: Homo sapiens. WikiPathways WP2435.
Classified as: regulatory pathway; apoptotic cell death pathway

Quercetin is a flavonoid that is widely distributed in nature. In this pathway, its dual nature is depicted. On the one hand, it is capable of exerting anti-oxidant and anti-inflammatory effects by inhibiting the PLA2-induced conversion of cell membrane phospholipids to arachidonic acid, reducing the downstream synthesis of pro-inflammatory prostaglandins; furthermore, inhibition of NF-kB and AP-1 transcription factor activation also contribute to these effects.

On the other hand, quercetin itself may - paraxodically - generate ROS, as well as facilitate the activation of NFE2L2, which results in the production of CYP2A6. This isotype of CYP450 was found to be involved in the formation of carcinogenic metabolites. Both of these effects culminate in DNA damage.  It has been observed, however, that these pro-oxidant effects are dominant at higher concentrations, whereas anti-oxidant effects are dominant at lower concentrations. Based on this, it has been suggested that quercetin may have a scavenging effect.

Steps of the pathway:
- Quercetin -> ROS
- Quercetin -| Phospholipase A2
- Quercetin -| AP-1 transcription factor complex (FOS:JUN complex)
- Quercetin -| IKBKB {P}
- Quercetin -| NFE2L2:KEAP1 complex
- Quercetin -> NFE2L2
- ROS -> [DNA damage]
- [DNA damage] -> [Carcinogenesis]
- AP-1 transcription factor complex (FOS:JUN complex) -> AP-1
- IKBKB {P} -> NFKBIA:NFKB1 complex
- NFKBIA:NFKB1 complex -> NFKB1
- NFKBIA:NFKB1 complex -> NFKBIA {P}
- NFKB1 -> Nf-kB
- NFE2L2 -> NFE2L2
- Cell membrane phospholipids binds Arachidonic acid (catalysed by Phospholipase A2)
- Arachidonic acid binds Prostaglandin G2 (catalysed by (COX1, COX2 (PTGS2)))
- Prostaglandin G2 binds Prostaglandin H2
- Prostaglandin H2 binds Prostaglandin F2a
- Prostaglandin H2 binds Thromboxane A2
- Prostaglandin H2 binds Prostaglandin E2
- Prostaglandin H2 binds Prostaglandin D2
- Prostaglandin H2 binds Prostaglandin I2
- Prostaglandin F2a binds Inflammation
- Thromboxane A2 binds Inflammation
- Prostaglandin E2 binds Inflammation
- Prostaglandin D2 binds Inflammation
- Prostaglandin I2 binds Inflammation
- E-box; Gene box -> ACOX2 (dashed line)
- ACOX2 -> Inflammation
- MMP1 -> [Metastasis]
- VEGFA -> [Angiogenesis]
- VEGFA -> [Carcinogenesis]
- NOS1 -> Inflammation
- Phase 2 enzyme -| ROS
- CYP2A6 -> ROS
- CYP2A6 -> Carcinogenic metabolite
- Carcinogenic metabolite -> [DNA damage]

Gene products (16): COX1, IKBKB, NFKB1, MAFK, MAFG, ACOX2, NFKBIA, FOS, NOS1, VEGFA, JUN, MMP1, CYP2A6, NFE2L2, KEAP1, PTGS2

Small molecules: Prostaglandin G2, Quercetin, Prostaglandin H2, Arachidonic acid, Carcinogenic metabolite, Prostaglandin I2, Thromboxane A2, Prostaglandin F2a, Prostaglandin D2, Prostaglandin E2

Linked pathways: Angiogenesis; Carcinogenesis; Metastasis; DNA damage
Diagram labels: Inhibits ubiquitination; Induces malformation; Inhibits dimerization; Increases vasoconstriction; Causes vasoconstriction; promotes platelet aggregation; Induces vasoconstriction and secretion of IL-1 and IL-2; Causes vasodilation; inhibits platelet aggregation
Notes on components:
- CYP2A6: one of several possible phase 1 enzymes
References:
- Ala Y. Issaa et al. (2006) The role of phytochemicals in inhibition of cancer and inflammation: New directions and perspectives Journal of Food Composition and Analysis. DOI 10.1016/j.jfca.2006.02.009
- Funk CD (2001) Prostaglandins and leukotrienes: advances in eicosanoid biology. Science. PMID 11729303
- Ricciotti E et al. (2011) Prostaglandins and inflammation. Arterioscler Thromb Vasc Biol. PMID 21508345
- Tanigawa S et al. (2007) Action of Nrf2 and Keap1 in ARE-mediated NQO1 expression by quercetin. Free Radic Biol Med. PMID 17462537